Triacylglycerol (18:0/18:1(9Z)/18:3(5Z,9Z,12Z)) (cpd30579) in ModelSEED biochemistry

Formed in:
- 1,2-Diacyl-sn-glycerol (1-octadecanoyl,2-(9Z)-octadecenoyl, 18:0/18:1(9Z)) + pinolenyl-coa <=> CoA + Triacylglycerol (18:0/18:1(9Z)/18:3(5Z,9Z,12Z)) (rxn34815)
Consumed in:
- H2O + Triacylglycerol (18:0/18:1(9Z)/18:3(5Z,9Z,12Z)) <=> H+ + 1,2-Diacyl-sn-glycerol (1-octadecanoyl,2-(9Z)-octadecenoyl, 18:0/18:1(9Z)) + pinolenic acid (18:3(5Z,9Z,12Z)) (rxn35109)